L-methionine biosynthesis via salvage pathway in Synechococcus sp. (strain RCC307)

Class: Amino-acid biosynthesis

Sub-pathway: L-methionine from S-methyl-5-thio-alpha-D-ribose 1-phosphate
Step 3 of 6: Enolase-phosphatase E1, gene mtnC (SynRCC307_0448), UniProt A5GR42, EC 3.1.3.77
  5-methylsulfanyl-2,3-dioxopentyl phosphate + H2O = 1,2-dihydroxy-5-(methylsulfanyl)pent-1-en-3-one + phosphate [RHEA:21700]
  Cofactors: Mg(2+)
  Evidence for the pathway: by sequence model
Step 4 of 6: Enolase-phosphatase E1, gene mtnC (SynRCC307_0448), UniProt A5GR42, EC 3.1.3.77
  5-methylsulfanyl-2,3-dioxopentyl phosphate + H2O = 1,2-dihydroxy-5-(methylsulfanyl)pent-1-en-3-one + phosphate [RHEA:21700]
  Cofactors: Mg(2+)
  Function: Bifunctional enzyme that catalyzes the enolization of 2,3-diketo-5-methylthiopentyl-1-phosphate (DK-MTP-1-P) into the intermediate 2-hydroxy-3-keto-5-methylthiopentenyl-1-phosphate (HK-MTPenyl-1-P), which is then dephosphorylated to form the acireductone 1,2-dihydroxy-3-keto-5-methylthiopentene (DHK-MTPene).
  Evidence for the pathway: by sequence model
Step 5 of 6: Acireductone dioxygenase, gene mtnD (SynRCC307_0459), UniProt A5GR53, EC 1.13.11.54, 1.13.11.53
  1,2-dihydroxy-5-(methylsulfanyl)pent-1-en-3-one + O2 = 3-(methylsulfanyl)propanoate + CO + formate + 2 H(+) [RHEA:14161]
  1,2-dihydroxy-5-(methylsulfanyl)pent-1-en-3-one + O2 = 4-methylsulfanyl-2-oxobutanoate + formate + 2 H(+) [RHEA:24504]
  Cofactors: Fe(2+), Ni(2+)
  Function: Catalyzes 2 different reactions between oxygen and the acireductone 1,2-dihydroxy-3-keto-5-methylthiopentene (DHK-MTPene) depending upon the metal bound in the active site. Fe-containing acireductone dioxygenase (Fe-ARD) produces formate and 2-keto-4-methylthiobutyrate (KMTB), the alpha-ketoacid precursor of methionine in the methionine recycle pathway. Ni-containing acireductone dioxygenase (Ni-ARD) produces methylthiopropionate, carbon monoxide and formate, and does not lie on the methionine recycle pathway.
  Evidence for the pathway: by sequence model
